Reaction: a fatty acyl-[acyl-carrier protein] + an alpha-Kdo-(2->4)-alpha-Kdo-(2->6)-[lipid IVA] = an alpha-Kdo-(2->4)-alpha-Kdo-(2->6)-(acyl)-[lipid IVA] + a soluble [acyl-carrier protein]
Mass and charge balanced.
Compounds:
- a fatty acyl-[acyl-carrier protein] (MNXM1134333; metacycM:Fatty-acyl-ACPs), C15H24N3O9PS*3, charge -1, SMILES [*]N[C@@H](COP(=O)([O-])OCC(C)(C)[C@@H](O)C(=O)NCCC(=O)NCCSC([*])=O)C([*])=O
- an alpha-Kdo-(2->4)-alpha-Kdo-(2->6)-[lipid IVA] (MNXM1562936; metacycM:Kdo-2-4-Kdo-2-6-Lipid-IVA), C44H64N2O37P2*4, charge -6, SMILES [*]C[C@@H](O)CC(=O)N[C@H]1[C@H](OC[C@H]2O[C@H](OP(=O)([O-])[O-])[C@H](NC(=O)C[C@H](O)C[*])[C@@H](OC(=O)C[C@H](O)C[*])[C@@H]2O)O[C@H](CO[C@]2(C(=O)[O-])C[C@@H](O[C@]3(C(=O)[O-])C[C@@H](O)[C@@H](O)[C@@H]([C@H](O)CO)O3)[C@@H](O)[C@@H]([C@H](O)CO)O2)[C@@H](OP(=O)([O-])[O-])[C@@H]1OC(=O)C[C@H](O)C[*]
- an alpha-Kdo-(2->4)-alpha-Kdo-(2->6)-(acyl)-[lipid IVA] (MNXM1562937; metacycM:Kdo-2-4-Kdo-2-6-acyl-Lipid-IVA), C45H63N2O38P2*5, charge -6, SMILES [*]C[C@@H](O)CC(=O)N[C@H]1[C@@H](OP(=O)([O-])[O-])O[C@H](CO[C@@H]2O[C@H](CO[C@]3(C(=O)[O-])C[C@@H](O[C@]4(C(=O)[O-])C[C@@H](O)[C@@H](O)[C@@H]([C@H](O)CO)O4)[C@@H](O)[C@@H]([C@H](O)CO)O3)[C@@H](OP(=O)([O-])[O-])[C@H](OC(=O)C[C@H](O)C[*])[C@H]2NC(=O)C[C@@H](C[*])OC([*])=O)[C@@H](O)[C@@H]1OC(=O)C[C@H](O)C[*]
- a soluble [acyl-carrier protein] (MNXM740695; metacycM:ACP), C14H25N3O8PS*2, charge -1, SMILES [*]N[C@@H](COP(=O)([O-])OCC(C)(C)[C@@H](O)C(=O)NCCC(=O)NCCS)C([*])=O

The same reaction in each source database:
- MetaCyc: a fatty acyl-[acyl-carrier protein] + an alpha-Kdo-(2->4)-alpha-Kdo-(2->6)-[lipid IVA] => an alpha-Kdo-(2->4)-alpha-Kdo-(2->6)-(acyl)-[lipid IVA] + a soluble [acyl-carrier protein]

Names: Kdo2-lipid IVA acyltransferase
EC numbers: 2.3.1.241 (Kdo2-lipid IVA acyltransferase)
Source identifiers: MetaCyc RXN-22488
MetaNetX MNXR199342
